TFAP2B (transcription factor AP-2 beta)
Homo sapiens, CollecTRI

Content: signed transcription factor to target gene interactions collected from curated and text-mined resources

Activated targets (7):
- CCL2 (C-C motif chemokine ligand 2): CytReg, ExTRI; PMID 19022887
- CRYAB (crystallin alpha B): ExTRI, SIGNOR, TRRUST; PMID 21556774
- PTGDS (prostaglandin D2 synthase): DoRothEA-A, ExTRI, HTRI, SIGNOR, TRRUST; PMID 15743775, 17574780
- CD36 (CD36 molecule (CD36 blood group)): ExTRI, NTNU curated; PMID 20659467
- TNF (tumor necrosis factor): GEREDB, GOA; PMID 16373396
- MMP2 (matrix metallopeptidase 2): GEREDB; PMID 11310795, 12741683
- ERBB2 (erb-b2 receptor tyrosine kinase 2): ExTRI, GEREDB, NTNU curated, TRRUST; PMID 10645007, 11485026

Repressed targets (3):
- ADIPOQ (adiponectin, C1Q and collagen domain containing): ExTRI, SIGNOR, TRRUST; PMID 16954217, 19325541, 20097161, 21345437
- CRX (cone-rod homeobox): GOA; PMID 20607706
- IGFBP5 (insulin like growth factor binding protein 5): ExTRI, GOA; PMID 7559606

Targets with no sign in the literature, counted as activated by default (16):
- APOE (apolipoprotein E): ExTRI; PMID 22325097
- BMP2 (bone morphogenetic protein 2): GOA; PMID 21829553
- BMP4 (bone morphogenetic protein 4): GOA; PMID 21829553
- DRD1 (dopamine receptor D1): TRRUST; PMID 10640692
- FABP2 (fatty acid binding protein 2): ExTRI; PMID 10090146
- INS (insulin): ExTRI; PMID 20065963
- IRAK2 (interleukin 1 receptor associated kinase 2): ExTRI; PMID 15670593
- IRS1 (insulin receptor substrate 1): ExTRI; PMID 20097161
- KISS1 (KiSS-1 metastasis suppressor): ExTRI; PMID 16260418
- LEP (leptin): ExTRI; PMID 20065963
- PNMT (phenylethanolamine N-methyltransferase): ExTRI; PMID 20875861
- RBL2 (RB transcriptional corepressor like 2): ExTRI; PMID 11420667
- SOD2 (superoxide dismutase 2): ExTRI; PMID 11278550
- TERT (telomerase reverse transcriptase): ExTRI; PMID 17630431
- TFAP2A (transcription factor AP-2 alpha): ExTRI; PMID 20659467
- YEATS4 (YEATS domain containing 4): ExTRI; PMID 16698963
